# ATP:6-hydroxymethyl-7,8-dihydropterin 6'-diphosphotransferase
KEGG reaction R03503

[Equation]
ATP + 6-(Hydroxymethyl)-7,8-dihydropterin <=> AMP + 6-Hydroxymethyl-7,8-dihydropterin diphosphate

[Compounds]
- ATP (C00002, C10H16N5O13P3)
- AMP (C00020, C10H14N5O7P)
- 6-(Hydroxymethyl)-7,8-dihydropterin (C01300, C7H9N5O2)
- 6-Hydroxymethyl-7,8-dihydropterin diphosphate (C04807, C7H11N5O8P2)

[Substrate-product pairs]
- ATP / AMP (RC00002)
- 6-(Hydroxymethyl)-7,8-dihydropterin / 6-Hydroxymethyl-7,8-dihydropterin diphosphate (RC00017)

[Pathways]
- Folate biosynthesis (map00790)
- Metabolic pathways (map01100)

[Modules]
- Tetrahydrofolate biosynthesis, GTP => THF (M00126)
- Tetrahydrofolate biosynthesis, mediated by ribA and trpF, GTP => THF (M00840)
- Tetrahydrofolate biosynthesis, mediated by PTPS, GTP => THF (M00841)

[Enzymes]
- 2-amino-4-hydroxy-6-hydroxymethyldihydropteridine diphosphokinase (EC 2.7.6.3)

[Orthologs]
- 2-amino-4-hydroxy-6-hydroxymethyldihydropteridine diphosphokinase (folK, K00950): E. coli folK
- 2-amino-4-hydroxy-6-hydroxymethyldihydropteridine diphosphokinase (mptE, K07142)
- dihydroneopterin aldolase / 2-amino-4-hydroxy-6-hydroxymethyldihydropteridine diphosphokinase / dihydropteroate synthase (FOL1, K13939): budding yeast FOL1
- dihydroneopterin aldolase / 2-amino-4-hydroxy-6-hydroxymethyldihydropteridine diphosphokinase (sulD, K13940)
- 2-amino-4-hydroxy-6-hydroxymethyldihydropteridine diphosphokinase / dihydropteroate synthase (folKP, K13941): Arabidopsis AT1G69190, AT4G30000

[Cross-references]
- RHEA: 11415
